A biochemical reaction

Equation:
(S)-Methylmalonate semialdehyde + CoA + NAD+ <=> Propanoyl-CoA + CO2 + NADH + H+

Compounds:
* NAD+ (C00003, C21H28N7O14P2)
* NADH (C00004, C21H29N7O14P2)
* CoA (C00010, C21H36N7O16P3S)
* CO2 (C00011, CO2)
* H+ (C00080, H)
* Propanoyl-CoA (C00100, C24H40N7O17P3S)
* (S)-Methylmalonate semialdehyde (C06002, C4H6O3)

Substrate-product pairs:
* NAD+ / NADH (RC00001)
* CoA / Propanoyl-CoA (RC00004)
* Propanoyl-CoA / (S)-Methylmalonate semialdehyde (RC02817)

Pathways:
* Propanoate metabolism (map00640)
* Metabolic pathways (map01100)

The reaction described above: (S)-methylmalonate semialdehyde:NAD+ oxidoreductase (CoA-propanoylating)
KEGG reaction R00935

Enzymes:
* methylmalonate-semialdehyde dehydrogenase (CoA-acylating) (EC 1.2.1.27)

Orthologs:
* malonate-semialdehyde dehydrogenase (acetylating) / methylmalonate-semialdehyde dehydrogenase (mmsA, iolA, K00140): human ALDH6A1; Arabidopsis ALDH6B2

Cross-references:
* RHEA: 31050 76630
